Reaction: hydrogencarbonate [side 1] + phosphoenolpyruvate [side 2] = hydrogencarbonate [side 2] + phosphoenolpyruvate [side 1]
Mass and charge balanced. Transport between compartments.
Compounds:
- hydrogencarbonate (MNXM1094693; chebi:17544), CHO3, charge -1, SMILES [H]OC(=O)[O-]
- phosphoenolpyruvate (MNXM73; chebi:58702), C3H2O6P, charge -3, SMILES C=C(OP(=O)([O-])[O-])C(=O)[O-]

The same reaction in each source database:
- BiGG: Bicarbonate [cytosol] + Phosphoenolpyruvate [extracellular] = Phosphoenolpyruvate [cytosol] + Bicarbonate [extracellular]
- VMH: Bicarbonate [extracellular] + Phosphoenolpyruvate [cytosol] => Bicarbonate [cytosol] + Phosphoenolpyruvate [extracellular]

Names: Transport of Phosphoenolpyruvate

Source identifiers: BiGG PEPtr, VMH PEPtr
MetaNetX MNXR160531
